# threonine synthase
KEGG ortholog K01733
Symbol: thrC
EC: 4.2.3.1

Reactions catalysed
  O-Phospho-L-homoserine + H2O <=> L-Threonine + Orthophosphate (R01466)
  O-Phospho-4-hydroxy-L-threonine + H2O <=> 4-Hydroxy-L-threonine + Orthophosphate (R05086)

Pathways
  Glycine, serine and threonine metabolism (map00260)
  Vitamin B6 metabolism (map00750)
  Metabolic pathways (map01100)
  Biosynthesis of secondary metabolites (map01110)
  Microbial metabolism in diverse environments (map01120)
  Biosynthesis of amino acids (map01230)

Modules
  Threonine biosynthesis, aspartate => homoserine => threonine (M00018)

Functional classification
  Enzymes > 4. Lyases > 4.2  Carbon-oxygen lyases > 4.2.3  Acting on phosphates > 4.2.3.1  threonine synthase

Genes in model organisms
  Saccharomyces cerevisiae (budding yeast): THR4
  Arabidopsis thaliana (thale cress): AT1G72810, MTO2
  Escherichia coli K-12 MG1655: thrC
  Bacillus subtilis subsp. subtilis 168: thrC
  Schizosaccharomyces pombe (fission yeast): SPOM_SPAC9E9.06C
  Oryza sativa japonica (Japanese rice): P0431H09.7, 4339521
  Mycobacterium tuberculosis H37Rv: thrC
  Pseudomonas aeruginosa PAO1: thrC
  Synechocystis sp. PCC 6803: thrC

Cross-references
  COG: COG0498
  GO: 0004795

References
  Laber B et al. Characterization of recombinant Arabidopsis thaliana threonine synthase. Eur J Biochem 263:212-21 (1999) doi:10.1046/j.1432-1327.1999.00487.x
  Laber B et al. Mechanisms of interaction of Escherichia coli threonine synthase with substrates and inhibitors. Biochemistry 33:3413-23 (1994) PMID:7907888
